zatebradine
Sus scrofa, Comparative Toxicogenomics Database, MeSH C043636

Effects on cell and tissue processes:
- zatebradine results in decreased regulation of heart rate, in Heart (PMID 8426013)
